Pathway figure: A representation of the C4 phosphoenolpyruvate carboxykinase-subtype pathway
Paper: The Roles of Organic Acids in C4 Photosynthesis. Martha Ludwig. Front Plant Sci. 2016;7:647. PMC4868847, F4

Caption: A representation of the C4 phosphoenolpyruvate carboxykinase-subtype pathway. Atmospheric CO2 is converted to bicarbonate (HCO3-) by CA in the mesophyll (M) cytosol. PEP is carboxylated, producing OAA, by PEPC. The OAA is either transaminated to Asp by AST in the cytosol, or is reduced to malate in the chloroplast (green oval) by NADP-MDH. The Asp diffuses into the BS cell cytosol, where it is transaminated back to OAA, which is then decarboxylated by PEP carboxykinase (PCK). The resulting PEP diffuses into the M, while the CO2 is used to make carbohydrates by the PCR cycle. The malate formed in M chloroplasts is transferred to BS mitochondria (blue oval), where it is decarboxylated by NAD-ME, with the released CO2 diffusing into BS chloroplasts for fixation, and the pyruvate being transaminated to Ala in the BS cytosol by ALT. The Ala is transferred to the M, where another ALT converts it back to pyruvate, which is then converted to PEP in the chloroplast by PPDK.
